Pathway figure: Schematic drawing of the proposed role of FGFR2c and its signaling in the regulation of autophagy and EMT interplay
Paper: The Aberrant Expression of the Mesenchymal Variant of FGFR2 in the Epithelial Context Inhibits Autophagy. Monica Nanni, et al. Cells. 2019 Jul;8(7):653. PMC6678203, F7
Text mining of the figure suggests these Homo sapiens genes: FRS2, MAPK8, MTOR, FGF19, MAPK1, FGF7, FGF1, MAPK3, FGF23, FGF18, FGF17, FGF16, FGF8, FGF9, FGF10, FGF11, FGF12, FGF13, FGF14, FGF20, FGF21, FGF22, PIK3R6, PIK3R5, FGF6, PIK3CA, PIK3CB, PLCG2, PLCG1, PIK3CD, PIK3R3, AKT3, AKT2, FGF5, PIK3CG, FGF3, FGF4, PIK3R4, AKT1, FGF2

Caption: Schematic drawing of the proposed role of FGFR2c and its signaling in the regulation of autophagy and EMT interplay. FGFR2c inhibits autophagy via AKT/MTOR pathway, which also negatively interferes with JNK1 signaling.
